Pathway figure: Vegetative Insecticidal Protein (Vip): A Potential Contender From Bacillus thuringiensis for Efficient Management of Various Detrimental Agricultural Pests
Paper: Vegetative Insecticidal Protein (Vip): A Potential Contender From Bacillus thuringiensis for Efficient Management of Various Detrimental Agricultural Pests. Mamta Gupta, et al. Front Microbiol. 2021;12:659736. PMC8158940, F5
Candidate Homo sapiens genes, from OCR of the figure and alias matching: ERVK-8, ERVK-10, ERVK-9, ERVK-21, ERVK-18, ERVK-25, ERVK-24, ERVK-19, CASP1, CASP2, CASP4, CASP5, CASP6, CASP8, CASP9, CASP10, CASP12, CASP14, CASP3, CASP7, FGFR1, FGFR2, FGFR3, FGFR4, FGFRL1

Caption: Model representing Vip3A proteins-insecticidal mechanism through pore formation and apoptosis. (A) The ∼62–66 kDa fragments along with ∼19–22 kDa fragment can bind with receptors leading to pore formation and cell death. (B) This represents that Vip3A-protoxin can bind to all three specific receptors in the target insect. Thereafter, enter the cell through receptor-mediated endocytosis and induced activation of caspases, DNA damage, and lysosome-induced disruption of the mitochondrial membrane which leads to apoptosis process in Sf9 cells and ultimately insect mortality. However, the responsible signaling pathway is still undefined.
